D-galacturonate degradation II (MetaCyc pathway)

6 reactions in ModelSEED biochemistry, ordered through shared intermediates.

1. H2O + NAD + D-Galacturonate <=> NADH + 2 H+ + D-Mucic acid
  D-galacturonate:NAD+ 1-oxidoreductase, rxn01456; EC 1.1.1.203; dG'0 -7.5 +/- 0.5 kcal/mol (eQuilibrator)
2. NAD + galacturonate <=> NADH + H+ + 1,5-galactarolactone
  unnamed reaction, rxn47419; dG'0 -2.2 +/- 0.5 kcal/mol (eQuilibrator)
3. 1,5-galactarolactone <=> 1,4-galactarolactone
  unnamed reaction, rxn41414; EC 5.4.1.4; dG'0 1.6 +/- 0.2 kcal/mol (eQuilibrator)
4. 1,4-galactarolactone => H+ + 5-Dehydro-4-deoxy-D-glucarate
  galactarolactone cycloisomerase, rxn46941; dG'0 -14.9 +/- 0.5 kcal/mol (eQuilibrator)
5. H+ + 5-Dehydro-4-deoxy-D-glucarate => H2O + CO2 + 2,5-Dioxopentanoate
  5-Dehydro-4-deoxy-D-glucarate hydro-lyase (decarboxylating), rxn01634; EC 4.2.1.41; dG'0 -12.3 +/- 1.3 kcal/mol (Group contribution)
6. H2O + NADP + 2,5-Dioxopentanoate => NADPH + 2-Oxoglutarate + 2 H+
  2,5-dioxopentanoate:NADP+ 5-oxidoreductase, rxn00196; EC 1.2.1.26, 1.2.1.3; dG'0 -9.2 +/- 0.6 kcal/mol (eQuilibrator)

Classes: D-Galacturonate Degradation; Sugar Acid Degradation; Sugar Derivative Degradation; Carboxylate Degradation; Secondary Metabolite Degradation; Degradation/Utilization/Assimilation

Contained in: superpathway of microbial D-galacturonate and D-glucuronate degradation